SYT6 (Homo sapiens): relations recorded in Comparative Toxicogenomics Database
Pathway Commons computed the links between genes from records about chemicals. Many just mean that two genes share a chemical or a treatment in the cited papers.

SYT6 has its expression controlled by NOG [PMID 27188386].
SYT6 is affected by Aflatoxin B2 alpha [PMID 30157460]; CGP 52608 [PMID 28238834]; N-methyl-4-phenylpyridinium [PMID 24810058]; arsenite(3-) [PMID 23974009]; benzo[a]pyrene [PMID 27901495, 30157460]; benzo[e]pyrene [PMID 30157460]; dorsomorphin [PMID 27188386]; hydralazine [PMID 17183730]; methapyrilene [PMID 30157460]; paracetamol [PMID 22230336]; phenylmercury acetate [PMID 26272509, 27188386]; rotenone [PMID 29955902]; thimerosal [PMID 27188386]; valproic acid [PMID 17183730, 25979313, 29154799].
SYT6 is in a complex with RORA.